# RAG1 (recombination activating 1)

Organism: Homo sapiens
Source: CollecTRI2
Regulator class: DNA-binding transcription factor
Content: signed links from curated resources and from text mining of abstracts (ExTRI2); counts in brackets are statements of an increase or a decrease

Activated targets (33):
- BCL2 (BCL2 apoptosis regulator): ExTRI2; PMID 22318539
- BCR (BCR activator of RhoGEF and GTPase): ExTRI2; PMID 20709952
- CAMP (cathelicidin antimicrobial peptide): ExTRI2; PMID 27849182
- CCL22 (C-C motif chemokine ligand 22): ExTRI2; PMID 32907996
- COL1A1 (collagen type I alpha 1 chain): ExTRI2; PMID 28049044
- CXCL10 (C-X-C motif chemokine ligand 10): ExTRI2 (2 up, 0 down); PMID 25288568, 37572540
- CXCL9 (C-X-C motif chemokine ligand 9): ExTRI2; PMID 25288568
- ENPP2 (ectonucleotide pyrophosphatase/phosphodiesterase 2): ExTRI2; PMID 30481488
- FOS (Fos proto-oncogene, AP-1 transcription factor subunit): ExTRI2; PMID 25190473
- FOXP3 (forkhead box P3): ExTRI2; PMID 19783988
- GFAP (glial fibrillary acidic protein): ExTRI2; PMID 29311654
- HSPA1A (heat shock protein family A (Hsp70) member 1A): ExTRI2; PMID 12730879
- HSPA8 (heat shock protein family A (Hsp70) member 8): ExTRI2; PMID 12730879
- IL12RB1 (interleukin 12 receptor subunit beta 1): ExTRI2; PMID 22907814
- IL17A (interleukin 17A): ExTRI2 (4 up, 1 down); PMID 19520591, 22465963, 16674943, 21701414, 22138299
- IL1B (interleukin 1 beta): ExTRI2; PMID 27803171
- IL23R (interleukin 23 receptor): ExTRI2; PMID 28855314
- IL4 (interleukin 4): ExTRI2 (3 up, 0 down); PMID 20053284, 32434080, 25994806
- ITGB6 (integrin subunit beta 6): ExTRI2; PMID 28049044
- MBD3 (methyl-CpG binding domain protein 3): ExTRI2; PMID 27849182
- MBP (myelin basic protein): ExTRI2; PMID 18752298
- MUC5B (mucin 5B, oligomeric mucus/gel-forming): ExTRI2; PMID 32817334
- NGF (nerve growth factor): ExTRI2; PMID 23912036
- NOTCH1 (notch receptor 1): ExTRI2; PMID 21056041
- NUCLEOLIN (nucleolin multifunctional protein): ExTRI2; PMID 8630032
- PLVAP (plasmalemma vesicle associated protein): ExTRI2; PMID 34587172
- RAG2 (recombination activating 2): ExTRI2; PMID 28213501
- SDC2 (syndecan 2): ExTRI2; PMID 31311305
- SLC22A5 (solute carrier family 22 member 5): ExTRI2; PMID 20722056
- TEAD4 (TEA domain transcription factor 4): ExTRI2; PMID 33955691
- TGFB2 (transforming growth factor beta 2): ExTRI2; PMID 28049044
- TRBV20OR9-2 (T cell receptor beta variable 20/OR9-2 (non-functional)): ExTRI2 (3 up, 0 down); PMID 10891452, 11588043, 9685494, 35401578, 24037181, 28783691
- UCP3 (uncoupling protein 3): ExTRI2; PMID 25994806

Repressed targets (38):
- ASH1L (ASH1 like histone lysine methyltransferase): ExTRI2; PMID 17981149
- ATM (ATM serine/threonine kinase): ExTRI2; PMID 29493813
- BCL2L11 (BCL2 like 11): ExTRI2 (0 up, 2 down); PMID 36755068, 22318539
- C1QA (complement C1q A chain): ExTRI2; PMID 22918632
- CALCA (calcitonin related polypeptide alpha): ExTRI2; PMID 14707069
- CCL5 (C-C motif chemokine ligand 5): ExTRI2; PMID 22578247
- CD274 (CD274 molecule): ExTRI2 (1 up, 1 down); PMID 29844327
- CD86 (CD86 molecule): ExTRI2 (1 up, 1 down); PMID 22116822, 26826238
- CDKN2A (cyclin dependent kinase inhibitor 2A): ExTRI2; PMID 21622646
- CLDN5 (claudin 5): ExTRI2 (1 up, 1 down); PMID 21056041
- CSF2 (colony stimulating factor 2): ExTRI2; PMID 32612160
- CSF3 (colony stimulating factor 3): ExTRI2; PMID 12391189
- CTSB (cathepsin B): ExTRI2; PMID 8960120
- CUL5 (cullin 5): ExTRI2; PMID 34182803
- CXCL3 (C-X-C motif chemokine ligand 3): ExTRI2; PMID 25348636
- DCLK1 (doublecortin like kinase 1): ExTRI2; PMID 34226497
- ESAM (endothelial cell adhesion molecule): ExTRI2; PMID 19096010
- GZMB (granzyme B): ExTRI2; PMID 30165256
- ICAM1 (intercellular adhesion molecule 1): ExTRI2 (1 up, 1 down); PMID 12483543, 34182803
- IDO1 (indoleamine 2,3-dioxygenase 1): ExTRI2; PMID 30054585, 18322213
- IFNG (interferon gamma): ExTRI2 (5 up, 11 down); PMID 22138299, 17617607, 7705416, 19234226, 14764711, 16301680, 34587172, 19520591 and 8 more
- IL10 (interleukin 10): ExTRI2 (1 up, 4 down); PMID 20641004, 25348636, 27214392, 19520591, 8186197, 17200198
- IL13 (interleukin 13): ExTRI2 (0 up, 2 down); PMID 17101709, 31330043
- IL17RA (interleukin 17 receptor A): ExTRI2; PMID 25076485
- IL22 (interleukin 22): ExTRI2 (1 up, 1 down); PMID 27849182, 19662682
- IL33R (interleukin 33 receptor): ExTRI2; PMID 32582171
- IL5 (interleukin 5): ExTRI2; PMID 31330043
- IL6 (interleukin 6): ExTRI2 (1 up, 1 down); PMID 19520591, 21701414
- NOS2 (nitric oxide synthase 2): ExTRI2; PMID 18322213
- PRNP (prion protein (Kanno blood group)): ExTRI2; PMID 12794132
- PTGS2 (prostaglandin-endoperoxide synthase 2): ExTRI2; PMID 23447066
- REG1B (regenerating family member 1 beta): ExTRI2; PMID 25603827
- SPN (sialophorin): ExTRI2; PMID 9874569
- TGFB1 (transforming growth factor beta 1): ExTRI2; PMID 19770521
- TH (tyrosine hydroxylase): ExTRI2; PMID 31445159
- TNF (tumor necrosis factor): ExTRI2 (1 up, 2 down); PMID 19520591, 16301680, 35926374
- UCP1 (uncoupling protein 1): ExTRI2 (1 up, 1 down); PMID 29460717, 25994806
- VCAM1 (vascular cell adhesion molecule 1): ExTRI2; PMID 9366433, 19520591

Targets with no sign in the literature, given a positive sign by the database's default rules (7):
- CD8A (CD8 subunit alpha): ExTRI2; PMID 21515796
- HSPB1 (heat shock protein family B (small) member 1): ExTRI2; PMID 12730879
- LCK (LCK proto-oncogene, Src family tyrosine kinase): ExTRI2; PMID 7534201
- IL23A (interleukin 23 subunit alpha): ExTRI2; PMID 23481504
- TRAJ60 (T cell receptor alpha joining 60 (pseudogene)): ExTRI2; PMID 23169648
- DNTT (DNA nucleotidylexotransferase): ExTRI2; PMID 9013952
- SERPINA1 (serpin family A member 1): ExTRI2; PMID 11294476
